The PI3K/AKT signaling pathway and its activation
Molecular Targeting of the Phosphoinositide-3-Protein Kinase (PI3K) Pathway across Various Cancers. Khine S. Shan, et al. Int J Mol Sci. 2024 Feb;25(4). PMC10888452, F1

A schematic representation of the PI3K/AKT signaling pathway and its activation. This pathway can be activated by various extracellular stimuli, including the GTP-mediated binding complex induced by chemokines or RTK-mediated complex (GF, EGF, FGF, etc.). Activated PI3K phosphorylates PIP2 to PIP3, a process that is inhibited by PTEN. PIP3 then activates PDK1, which in turn activates AKT. AKT contains two binding domains at S474, which can be inhibited by PHLPP, and T308, which can be inhibited by PP2A. Some known stimulators of AKT include TRAP4 and mTORC2. Activated AKT contains over 100 effector molecules and is directly involved in cell growth arrest, increased protein translation, increased transcription, impaired DNA repair mechanisms, decreased apoptosis, and increased glucose metabolism. Created with BioRender.com

Possible Homo sapiens genes, matched automatically to the figure's text: TSC2, TSC1, PTEN, TRAF6, PDK1, MDM2, BAD
